Reaction: NAD+ + 5,6-Dihydrothymine <-> NADH + H+ + Thymine (SABIO-RK)

Escherichia coli: dihydropyrimidine dehydrogenase (NAD+) (EC 1.3.1.1), preT (P76440), preA (P25889). Source: Escherichia coli dihydropyrimidine dehydrogenase is a novel NAD-dependent heterotetramer essential for the production of 5,6-dihydrouracil (PMID 21169495).
  - Thymine + NADH + H+ => NAD+ + 5,6-Dihydrothymine; pH 6, 30 °C; kcat 0.39 s^-1, Vmax 4.333e-06 mol s^-1 g^-1, concentration(NADH) 0.00015 M, Km(Thymine) 8.7e-05 M, kcat/Km(Thymine) 4500 M^-1 s^-1
  - NAD+ + 5,6-Dihydrothymine => NADH + H+ + Thymine; pH 11, 30 °C; kcat 0.28 s^-1, Vmax 3e-06 mol s^-1 g^-1, Km(5,6-Dihydrothymine) 0.00013 M, concentration(NAD+) 0.0001 M, kcat/Km(5,6-Dihydrothymine) 2200 M^-1 s^-1
Rattus norvegicus: dihydropyrimidine dehydrogenase (NAD+) (EC 1.3.1.1).
  - NADH + Thymine + H+ => NAD+ + 5,6-Dihydrothymine; rate law Michaelis-Menten; pH 7.4, 37 °C; Km(Thymine) 0.000118 M, Vmax 1.339e-07 mol s^-1 g^-1, concentration(Thymine) 0 to 0.0001333 M, concentration(NADH) 0.0001667 M
  - NADH + Thymine + H+ => NAD+ + 5,6-Dihydrothymine; rate law Michaelis-Menten; pH 7.4, 37 °C; concentration(NADH) 0 to 0.0001667 M, Vmax 1.339e-07 mol s^-1 g^-1, concentration(Thymine) 0.0001333 M, Km(NADH) 0.000103 M